Ly6c1 (MGI:MGI:96882)
Organism: Mus musculus
Type: Gene Ontology causal activity model

Other statements:
- Ly6c1 (located in cell surface) [PMID 23100531]
- Ly6c1 (located in external side of plasma membrane) [PMID 14609575]